# PurR regulon

Organism: Streptococcus uberis 0140J
Source: RegPrecise 3
Regulator type: Transcription factor
Regulation mode: repressor
Size: 12 genes in 5 operons
Method: comparative genomics reconstruction; positions are relative to the first gene's start codon

Regulated operons:
Operon purD-purE-purK
  Site: ATTCACGAACAAA at -57 (score 4)
  purD (SUB0053): Phosphoribosylamine--glycine ligase (EC 6.3.4.13)
  purE (SUB0054): Phosphoribosylaminoimidazole carboxylase catalytic subunit (EC 4.1.1.21)
  purK (SUB0055): Phosphoribosylaminoimidazole carboxylase ATPase subunit (EC 4.1.1.21)
Operon guaC
  Site: AAATCCGAACAAA at -187 (score 4.6)
  guaC (SUB0865): GMP reductase (EC 1.7.1.7)
Operon purC-purL-purF-purM-purN-purH
  Sites: AAAAACGAACATT at -108 (score 5.2); AAAGGCGAACAAT at -15 (score 4.7)
  purC (SUB0025): Phosphoribosylaminoimidazole-succinocarboxamide synthase (EC 6.3.2.6)
  purL (SUB0026): Phosphoribosylformylglycinamidine synthase, synthetase subunit (EC 6.3.5.3) / Phosphoribosylformylglycinamidine synthase, glutamine amidotransferase subunit (EC 6.3.5.3)
  purF (SUB0027): Amidophosphoribosyltransferase (EC 2.4.2.14)
  purM (SUB0028): Phosphoribosylformylglycinamidine cyclo-ligase (EC 6.3.3.1)
  purN (SUB0029): Phosphoribosylglycinamide formyltransferase (EC 2.1.2.2)
  purH (SUB0030): IMP cyclohydrolase (EC 3.5.4.10) / Phosphoribosylaminoimidazolecarboxamide formyltransferase (EC 2.1.2.3)
Operon pbuO
  Site: AAAAGCGAACGTT at -166 (score 4.9)
  pbuO (SUB1480): Guanine/hypoxanthine permease
Operon purR
  Site: AAAGATGAACAAT at -88 (score 4.2)
  purR (SUB1636): Purine metabolism transcriptional regulator PurR, PurR family

Biological process: Purine metabolism
Effector: 5-phosphoribosyl 1-pyrophosphate
Regulator family: PurR
Regulator locus tag: SUB1636
Regulog: PurR - Streptococcaceae
